PathWhiz transport with no transporter recorded (Arabidopsis thaliana)

PE-NMe2(18:1(9Z)/22:0): Cytoplasm => Endoplasmic Reticulum
PC(18:1(9Z)/22:0): Endoplasmic Reticulum => Cytoplasm
PE(18:1(9Z)/22:1(13Z)): Endoplasmic Reticulum => Cytoplasm
PE-NMe(18:1(9Z)/22:1(13Z)): Cytoplasm => Endoplasmic Reticulum
PE-NMe2(18:1(9Z)/22:1(13Z)): Cytoplasm => Endoplasmic Reticulum
PC(18:1(9Z)/22:1(13Z)): Endoplasmic Reticulum => Cytoplasm
PE(18:1(11Z)/18:1(11Z)): Endoplasmic Reticulum => Cytoplasm
PE-NMe(18:1(11Z)/18:1(11Z)): Cytoplasm => Endoplasmic Reticulum
PE-NMe2(18:1(11Z)/18:1(11Z)): Cytoplasm => Endoplasmic Reticulum
PC(18:1(11Z)/18:1(11Z)): Endoplasmic Reticulum => Cytoplasm
PE(18:1(11Z)/18:2(9Z,12Z)): Endoplasmic Reticulum => Cytoplasm
PE-NMe(18:1(11Z)/18:2(9Z,12Z)): Cytoplasm => Endoplasmic Reticulum
PE-NMe2(18:1(11Z)/18:2(9Z,12Z)): Cytoplasm => Endoplasmic Reticulum
PC(18:1(11Z)/18:2(9Z,12Z)): Endoplasmic Reticulum => Cytoplasm
PE(18:1(11Z)/18:3(6Z,9Z,12Z)): Endoplasmic Reticulum => Cytoplasm
PE-NMe(18:1(11Z)/18:3(6Z,9Z,12Z)): Cytoplasm => Endoplasmic Reticulum
PE-NMe2(18:1(11Z)/18:3(6Z,9Z,12Z)): Cytoplasm => Endoplasmic Reticulum
PC(18:1(11Z)/18:3(6Z,9Z,12Z)): Endoplasmic Reticulum => Cytoplasm
PE(18:1(11Z)/18:3(9Z,12Z,15Z)): Endoplasmic Reticulum => Cytoplasm
PE-NMe(18:1(11Z)/18:3(9Z,12Z,15Z)): Cytoplasm => Endoplasmic Reticulum
PE-NMe2(18:1(11Z)/18:3(9Z,12Z,15Z)): Cytoplasm => Endoplasmic Reticulum
PC(18:1(11Z)/18:3(9Z,12Z,15Z)): Endoplasmic Reticulum => Cytoplasm
PE(18:1(11Z)/20:0): Endoplasmic Reticulum => Cytoplasm
PE-NMe(18:1(11Z)/20:0): Cytoplasm => Endoplasmic Reticulum
PE-NMe2(18:1(11Z)/20:0): Cytoplasm => Endoplasmic Reticulum
PC(18:1(11Z)/20:0): Endoplasmic Reticulum => Cytoplasm
PE(18:1(11Z)/20:1(11Z)): Endoplasmic Reticulum => Cytoplasm
PE-NMe(18:1(11Z)/20:1(11Z)): Cytoplasm => Endoplasmic Reticulum
PE-NMe2(18:1(11Z)/20:1(11Z)): Cytoplasm => Endoplasmic Reticulum
PC(18:1(11Z)/20:1(11Z)): Endoplasmic Reticulum => Cytoplasm
PE(18:1(11Z)/20:1(13Z)): Endoplasmic Reticulum => Cytoplasm
PE-NMe(18:1(11Z)/20:1(13Z)): Cytoplasm => Endoplasmic Reticulum
PE-NMe2(18:1(11Z)/20:1(13Z)): Cytoplasm => Endoplasmic Reticulum
PC(18:1(11Z)/20:1(13Z)): Endoplasmic Reticulum => Cytoplasm
PE(18:1(11Z)/22:0): Endoplasmic Reticulum => Cytoplasm
PE-NMe(18:1(11Z)/22:0): Cytoplasm => Endoplasmic Reticulum
PE-NMe2(18:1(11Z)/22:0): Cytoplasm => Endoplasmic Reticulum
PC(18:1(11Z)/22:0): Endoplasmic Reticulum => Cytoplasm
PE(18:1(11Z)/22:1(13Z)): Endoplasmic Reticulum => Cytoplasm
PE-NMe(18:1(11Z)/22:1(13Z)): Cytoplasm => Endoplasmic Reticulum
PE-NMe2(18:1(11Z)/22:1(13Z)): Cytoplasm => Endoplasmic Reticulum
PC(18:1(11Z)/22:1(13Z)): Endoplasmic Reticulum => Cytoplasm
PE(18:2(9Z,12Z)/18:2(9Z,12Z)): Endoplasmic Reticulum => Cytoplasm
PE-NMe(18:2(9Z,12Z)/18:2(9Z,12Z)): Cytoplasm => Endoplasmic Reticulum
PE-NMe2(18:2(9Z,12Z)/18:2(9Z,12Z)): Cytoplasm => Endoplasmic Reticulum
PC(18:2(9Z,12Z)/18:2(9Z,12Z)): Endoplasmic Reticulum => Cytoplasm
PE(18:2(9Z,12Z)/18:3(6Z,9Z,12Z)): Endoplasmic Reticulum => Cytoplasm
PE-NMe(18:2(9Z,12Z)/18:3(6Z,9Z,12Z)): Cytoplasm => Endoplasmic Reticulum
PE-NMe2(18:2(9Z,12Z)/18:3(6Z,9Z,12Z)): Cytoplasm => Endoplasmic Reticulum
PC(18:2(9Z,12Z)/18:3(6Z,9Z,12Z)): Endoplasmic Reticulum => Cytoplasm
PE(18:2(9Z,12Z)/18:3(9Z,12Z,15Z)): Endoplasmic Reticulum => Cytoplasm
PE-NMe(18:2(9Z,12Z)/18:3(9Z,12Z,15Z)): Cytoplasm => Endoplasmic Reticulum
PE-NMe2(18:2(9Z,12Z)/18:3(9Z,12Z,15Z)): Cytoplasm => Endoplasmic Reticulum
PC(18:2(9Z,12Z)/18:3(9Z,12Z,15Z)): Endoplasmic Reticulum => Cytoplasm
PE(18:2(9Z,12Z)/20:0): Endoplasmic Reticulum => Cytoplasm
PE-NMe(18:2(9Z,12Z)/20:0): Cytoplasm => Endoplasmic Reticulum
PE-NMe2(18:2(9Z,12Z)/20:0): Cytoplasm => Endoplasmic Reticulum
PC(18:2(9Z,12Z)/20:0): Endoplasmic Reticulum => Cytoplasm
PE(18:2(9Z,12Z)/20:1(11Z)): Endoplasmic Reticulum => Cytoplasm
PE-NMe(18:2(9Z,12Z)/20:1(11Z)): Cytoplasm => Endoplasmic Reticulum
PE-NMe2(18:2(9Z,12Z)/20:1(11Z)): Cytoplasm => Endoplasmic Reticulum
PC(18:2(9Z,12Z)/20:1(11Z)): Endoplasmic Reticulum => Cytoplasm
PE(18:2(9Z,12Z)/20:1(13Z)): Endoplasmic Reticulum => Cytoplasm
PE-NMe(18:2(9Z,12Z)/20:1(13Z)): Cytoplasm => Endoplasmic Reticulum
PE-NMe2(18:2(9Z,12Z)/20:1(13Z)): Cytoplasm => Endoplasmic Reticulum
PC(18:2(9Z,12Z)/20:1(13Z)): Endoplasmic Reticulum => Cytoplasm
PE(18:2(9Z,12Z)/22:0): Endoplasmic Reticulum => Cytoplasm
PE-NMe(18:2(9Z,12Z)/22:0): Cytoplasm => Endoplasmic Reticulum
PE-NMe2(18:2(9Z,12Z)/22:0): Cytoplasm => Endoplasmic Reticulum
PC(18:2(9Z,12Z)/22:0): Endoplasmic Reticulum => Cytoplasm
PE(18:2(9Z,12Z)/22:1(13Z)): Endoplasmic Reticulum => Cytoplasm
PE-NMe(18:2(9Z,12Z)/22:1(13Z)): Cytoplasm => Endoplasmic Reticulum
PE-NMe2(18:2(9Z,12Z)/22:1(13Z)): Cytoplasm => Endoplasmic Reticulum
PC(18:2(9Z,12Z)/22:1(13Z)): Endoplasmic Reticulum => Cytoplasm
PE(18:3(6Z,9Z,12Z)/18:3(6Z,9Z,12Z)): Endoplasmic Reticulum => Cytoplasm
PE-NMe(18:3(6Z,9Z,12Z)/18:3(6Z,9Z,12Z)): Cytoplasm => Endoplasmic Reticulum
PE-NMe2(18:3(6Z,9Z,12Z)/18:3(6Z,9Z,12Z)): Cytoplasm => Endoplasmic Reticulum
PC(18:3(6Z,9Z,12Z)/18:3(6Z,9Z,12Z)): Endoplasmic Reticulum => Cytoplasm
PE(18:3(6Z,9Z,12Z)/18:3(9Z,12Z,15Z)): Endoplasmic Reticulum => Cytoplasm
PE-NMe(18:3(6Z,9Z,12Z)/18:3(9Z,12Z,15Z)): Cytoplasm => Endoplasmic Reticulum
PE-NMe2(18:3(6Z,9Z,12Z)/18:3(9Z,12Z,15Z)): Cytoplasm => Endoplasmic Reticulum
PC(18:3(6Z,9Z,12Z)/18:3(9Z,12Z,15Z)): Endoplasmic Reticulum => Cytoplasm
PE(18:3(6Z,9Z,12Z)/20:0): Endoplasmic Reticulum => Cytoplasm
PE-NMe(18:3(6Z,9Z,12Z)/20:0): Cytoplasm => Endoplasmic Reticulum
PE-NMe2(18:3(6Z,9Z,12Z)/20:0): Cytoplasm => Endoplasmic Reticulum
PC(18:3(6Z,9Z,12Z)/20:0): Endoplasmic Reticulum => Cytoplasm
PE(18:3(6Z,9Z,12Z)/20:1(11Z)): Endoplasmic Reticulum => Cytoplasm
PE-NMe(18:3(6Z,9Z,12Z)/20:1(11Z)): Cytoplasm => Endoplasmic Reticulum
PE-NMe2(18:3(6Z,9Z,12Z)/20:1(11Z)): Cytoplasm => Endoplasmic Reticulum
PC(18:3(6Z,9Z,12Z)/20:1(11Z)): Endoplasmic Reticulum => Cytoplasm
PE(18:3(6Z,9Z,12Z)/20:1(13Z)): Endoplasmic Reticulum => Cytoplasm
PE-NMe(18:3(6Z,9Z,12Z)/20:1(13Z)): Cytoplasm => Endoplasmic Reticulum
PE-NMe2(18:3(6Z,9Z,12Z)/20:1(13Z)): Cytoplasm => Endoplasmic Reticulum
PC(18:3(6Z,9Z,12Z)/20:1(13Z)): Endoplasmic Reticulum => Cytoplasm
PE(18:3(6Z,9Z,12Z)/22:0): Endoplasmic Reticulum => Cytoplasm
PE-NMe(18:3(6Z,9Z,12Z)/22:0): Cytoplasm => Endoplasmic Reticulum
PE-NMe2(18:3(6Z,9Z,12Z)/22:0): Cytoplasm => Endoplasmic Reticulum
PC(18:3(6Z,9Z,12Z)/22:0): Endoplasmic Reticulum => Cytoplasm
PE(18:3(6Z,9Z,12Z)/22:1(13Z)): Endoplasmic Reticulum => Cytoplasm
PE-NMe(18:3(6Z,9Z,12Z)/22:1(13Z)): Cytoplasm => Endoplasmic Reticulum
PE-NMe2(18:3(6Z,9Z,12Z)/22:1(13Z)): Cytoplasm => Endoplasmic Reticulum
PC(18:3(6Z,9Z,12Z)/22:1(13Z)): Endoplasmic Reticulum => Cytoplasm
PE(18:3(9Z,12Z,15Z)/18:3(9Z,12Z,15Z)): Endoplasmic Reticulum => Cytoplasm
PE-NMe(18:3(9Z,12Z,15Z)/18:3(9Z,12Z,15Z)): Cytoplasm => Endoplasmic Reticulum
PE-NMe2(18:3(9Z,12Z,15Z)/18:3(9Z,12Z,15Z)): Cytoplasm => Endoplasmic Reticulum
PC(18:3(9Z,12Z,15Z)/18:3(9Z,12Z,15Z)): Endoplasmic Reticulum => Cytoplasm
PE(18:3(9Z,12Z,15Z)/20:0): Endoplasmic Reticulum => Cytoplasm
PE-NMe(18:3(9Z,12Z,15Z)/20:0): Cytoplasm => Endoplasmic Reticulum
PE-NMe2(18:3(9Z,12Z,15Z)/20:0): Cytoplasm => Endoplasmic Reticulum
PC(18:3(9Z,12Z,15Z)/20:0): Endoplasmic Reticulum => Cytoplasm
PE(18:3(9Z,12Z,15Z)/20:1(11Z)): Endoplasmic Reticulum => Cytoplasm
PE-NMe(18:3(9Z,12Z,15Z)/20:1(11Z)): Cytoplasm => Endoplasmic Reticulum
PE-NMe2(18:3(9Z,12Z,15Z)/20:1(11Z)): Cytoplasm => Endoplasmic Reticulum
PC(18:3(9Z,12Z,15Z)/20:1(11Z)): Endoplasmic Reticulum => Cytoplasm
PE(18:3(9Z,12Z,15Z)/20:1(13Z)): Endoplasmic Reticulum => Cytoplasm
PE-NMe(18:3(9Z,12Z,15Z)/20:1(13Z)): Cytoplasm => Endoplasmic Reticulum
PE-NMe2(18:3(9Z,12Z,15Z)/20:1(13Z)): Cytoplasm => Endoplasmic Reticulum
PC(18:3(9Z,12Z,15Z)/20:1(13Z)): Endoplasmic Reticulum => Cytoplasm
PE(18:3(9Z,12Z,15Z)/22:0): Endoplasmic Reticulum => Cytoplasm
PE-NMe(18:3(9Z,12Z,15Z)/22:0): Cytoplasm => Endoplasmic Reticulum
PE-NMe2(18:3(9Z,12Z,15Z)/22:0): Cytoplasm => Endoplasmic Reticulum
PC(18:3(9Z,12Z,15Z)/22:0): Endoplasmic Reticulum => Cytoplasm